NDUFC2 (Homo sapiens): relations recorded in Recon X
The pairs below are inferred automatically from reactions and complexes. Any citations are for those, not for the pair itself.

NDUFC2 catalyses a step that follows the step catalysed by ABAT [PMID 2925663, 7721088, 8155713, 8269919, 8786138, 9417993 and 1 more]; ALDH1B1 [PMID 7180843, 10453733, 11047755, 19185523, 19185524]; ALDH2 [PMID 7180843, 10453733, 11047755, 19185523, 19185524]; ALDH3A2 [PMID 7180843, 10453733, 11047755, 19185523, 19185524]; ALDH7A1 [PMID 7180843, 10453733, 11047755, 19185523, 19185524]; ALDH9A1 [PMID 7180843, 10453733, 11047755, 19185523, 19185524]; CFAP410 [PMID 340460, 2115809, 2923620, 3338458, 7180843, 8401296 and 8 more]; COQ3 [PMID 1965190, 7180843, 7380842, 10777520, 11051212, 19185523 and 1 more]; ENTPD1 [PMID 3081514, 7180843, 19185523, 19185524]; ENTPD3 [PMID 3081514, 7180843, 19185523, 19185524]; ENTPD8 [PMID 3081514, 7180843, 19185523, 19185524]; LEFTY1 [PMID 3597357, 7180843, 9214289, 19185523, 19185524]; MARK1 [PMID 340460, 2115809, 2923620, 3338458, 7180843, 8401296 and 8 more]; PFKL [PMID 340460, 2115809, 2923620, 3338458, 7180843, 8401296 and 8 more]; PFKM [PMID 340460, 2115809, 2923620, 3338458, 7180843, 8401296 and 8 more]; PFKP [PMID 340460, 2115809, 2923620, 3338458, 7180843, 8401296 and 8 more]; PYCR1 [PMID 3597357, 7180843, 9214289, 19185523, 19185524]; PYCR2 [PMID 3597357, 7180843, 9214289, 19185523, 19185524]; PYCR3 [PMID 3597357, 7180843, 9214289, 19185523, 19185524]; VNN1 [PMID 7180843, 10453733, 11047755, 19185523, 19185524]; VNN2 [PMID 7180843, 10453733, 11047755, 19185523, 19185524]; VNN3P [PMID 7180843, 10453733, 11047755, 19185523, 19185524].
NDUFC2 catalyses a step that precedes the step catalysed by ABAT [PMID 2925663, 7721088, 8155713, 8269919, 8786138, 9417993 and 1 more]; ALDH1B1 [PMID 7180843, 10453733, 11047755, 19185523, 19185524]; ALDH2 [PMID 7180843, 10453733, 11047755, 19185523, 19185524]; ALDH3A2 [PMID 7180843, 10453733, 11047755, 19185523, 19185524]; ALDH7A1 [PMID 7180843, 10453733, 11047755, 19185523, 19185524]; ALDH9A1 [PMID 7180843, 10453733, 11047755, 19185523, 19185524]; CFAP410 [PMID 340460, 2115809, 2923620, 3338458, 7180843, 8401296 and 8 more]; ENTPD1 [PMID 3081514, 7180843, 19185523, 19185524]; ENTPD3 [PMID 3081514, 7180843, 19185523, 19185524]; ENTPD8 [PMID 3081514, 7180843, 19185523, 19185524]; LEFTY1 [PMID 3597357, 7180843, 9214289, 19185523, 19185524]; MARK1 [PMID 340460, 2115809, 2923620, 3338458, 7180843, 8401296 and 8 more]; PFKL [PMID 340460, 2115809, 2923620, 3338458, 7180843, 8401296 and 8 more]; PFKM [PMID 340460, 2115809, 2923620, 3338458, 7180843, 8401296 and 8 more]; PFKP [PMID 340460, 2115809, 2923620, 3338458, 7180843, 8401296 and 8 more]; PYCR1 [PMID 3597357, 7180843, 9214289, 19185523, 19185524]; PYCR2 [PMID 3597357, 7180843, 9214289, 19185523, 19185524]; PYCR3 [PMID 3597357, 7180843, 9214289, 19185523, 19185524]; VNN1 [PMID 7180843, 10453733, 11047755, 19185523, 19185524]; VNN2 [PMID 7180843, 10453733, 11047755, 19185523, 19185524]; VNN3P [PMID 7180843, 10453733, 11047755, 19185523, 19185524].
NDUFC2 controls consumption of 4-Aminobutanoate [PMID 2925663, 8155713, 8269919, 8786138, 9417993]; 4-ammoniobutanal [PMID 2925663, 8155713, 8269919, 8786138, 9417993]; coenzyme Q10 [PMID 7180843, 9878551, 11695836, 12231006, 12837546, 14741580 and 5 more].
NDUFC2 controls production of 4-Aminobutanoate [PMID 2925663, 8155713, 8269919, 8786138, 9417993]; 4-ammoniobutanal [PMID 2925663, 8155713, 8269919, 8786138, 9417993]; ubiquinol-10 [PMID 7180843, 19185523, 19185524].
NDUFC2 is in a complex with NDUFA1 [PMID 12611891, 14681455, 16756485, 16828051, 24344204, 30030361]; NDUFA10 [PMID 12611891, 14681455, 16756485, 16828051, 24344204, 30030361]; NDUFA11 [PMID 12611891, 14681455, 16756485, 16828051, 24344204, 30030361]; NDUFA12 [PMID 12611891, 14681455, 16756485, 16828051, 24344204, 30030361]; NDUFA13 [PMID 12611891, 14681455, 16756485, 16828051, 24344204, 30030361]; NDUFA2 [PMID 12611891, 14681455, 16756485, 16828051, 24344204, 30030361]; NDUFA3 [PMID 12611891, 14681455, 16756485, 16828051, 24344204, 30030361]; NDUFA4 [PMID 12611891, 15317750]; NDUFA5 [PMID 12611891, 14681455, 16756485, 16828051, 24344204, 30030361]; NDUFA6 [PMID 12611891, 14681455, 16756485, 16828051, 24344204, 30030361]; NDUFA7 [PMID 12611891, 14681455, 16756485, 16828051, 24344204, 30030361]; NDUFA8 [PMID 12611891, 14681455, 16756485, 16828051, 24344204, 30030361]; NDUFA9 [PMID 12611891, 14681455, 16756485, 16828051, 24344204, 30030361]; NDUFAB1 [PMID 12611891, 14681455, 15317750, 16756485, 16828051, 24344204 and 1 more]; NDUFB1 [PMID 12611891, 14681455, 15317750, 16756485, 16828051, 24344204 and 1 more]; NDUFB10 [PMID 12611891, 14681455, 15317750, 16756485, 16828051, 24344204 and 1 more]; NDUFB2 [PMID 12611891, 14681455, 15317750, 16756485, 16828051, 24344204 and 1 more]; NDUFB3 [PMID 12611891, 14681455, 15317750, 16756485, 16828051, 24344204 and 1 more]; NDUFB4 [PMID 12611891, 14681455, 15317750, 16756485, 16828051, 24344204 and 1 more]; NDUFB5 [PMID 12611891, 14681455, 15317750, 16756485, 16828051, 24344204 and 1 more]; NDUFB6 [PMID 12611891, 14681455, 15317750, 16756485, 16828051, 24344204 and 1 more]; NDUFB7 [PMID 12611891, 14681455, 15317750, 16756485, 16828051, 24344204 and 1 more]; NDUFB8 [PMID 12611891, 14681455, 15317750, 16756485, 16828051, 24344204 and 1 more]; NDUFB9 [PMID 12611891, 14681455, 15317750, 16756485, 16828051, 24344204 and 1 more]; NDUFC1 [PMID 12611891, 14681455, 16756485, 16828051, 24344204, 30030361].
NDUFC2 is in a complex with NDUFS1 [PMID 12611891, 14681455, 16756485, 16828051, 24344204, 30030361]; NDUFS2 [PMID 12611891, 14681455, 16756485, 16828051, 24344204, 30030361]; NDUFS3 [PMID 12611891, 14681455, 16756485, 16828051, 24344204, 30030361]; NDUFS4 [PMID 12611891, 14681455, 16756485, 16828051, 24344204, 30030361]; NDUFS5 [PMID 12611891, 14681455, 16756485, 16828051, 24344204, 30030361]; NDUFS6 [PMID 12611891, 14681455, 16756485, 16828051, 24344204, 30030361]; NDUFS7 [PMID 12611891, 14681455, 16756485, 16828051, 24344204, 30030361]; NDUFS8 [PMID 12611891, 14681455, 16756485, 16828051, 24344204, 30030361]; NDUFV1 [PMID 12611891, 14681455, 16756485, 16828051, 24344204, 30030361]; NDUFV2 [PMID 12611891, 14681455, 16756485, 16828051, 24344204, 30030361]; NDUFV3 [PMID 12611891, 14681455, 16756485, 16828051, 24344204, 30030361]; TUSC3.